MNXR193231: reaction in the MetaNetX namespace

Reaction: (4S,8R,16R)-2,13,16,20-tetrahydroxy-7,9-dioxapentacyclo[10.8.0.0(3,10).0(4,8).0(14,19)]icosa-1(12),2,5,10,13,19-hexaen-18-one + Acceptor = 16-deoxyversicolorin A + a reduced two electron carrier + H2O
Not balanced or not checked.
Compounds:
- (4S,8R,16R)-2,13,16,20-tetrahydroxy-7,9-dioxapentacyclo[10.8.0.0(3,10).0(4,8).0(14,19)]icosa-1(12),2,5,10,13,19-hexaen-18-one (MNXM1115704; chebi:150860), C18H14O7, charge 0, SMILES O=C1C[C@H](O)CC2=C(O)C3=CC4=C(C(O)=C3C(O)=C12)[C@@H]1C=CO[C@@H]1O4
- Acceptor (MNXM8975; keggC:C00028)
- 16-deoxyversicolorin A (MNXM1132373; metacycM:CPD-23464), C18H10O6, charge 0, SMILES O=C1C2=CC=CC(O)=C2C(=O)C2=C1C=C1O[C@H]3OC=C[C@H]3C1=C2O
- a reduced two electron carrier (MNXM36; metacycM:Donor-H2), H4*, charge 0, SMILES [H][*]([H])([H])[H]
- H2O (WATER; mnx:WATER), H2O, charge 0, SMILES [H]O[H]

The same reaction in each source database:
- MetaCyc RXN-21577: (4S,8R,16R)-2,13,16,20-tetrahydroxy-7,9-dioxapentacyclo[10.8.0.03,10.04,8.014,19]icosa-1(12),2,5,10,13,19-hexaen-18-one + an oxidized electron carrier => 16-deoxyversicolorin A + H2O + a reduced two electron carrier
